Data on one enzyme class from the literature (BRENDA)
Reaction: (15S)-15-hydroxy-5,8,11-cis-13-trans-icosatetraenoate + NAD(P)+ = 15-oxo-5,8,11-cis-13-trans-icosatetraenoate + NAD(P)H + H+

Sok, D.E.; Kang, J.B.; Shin, H.D. 15-Hydroxyeicosatetraenoic acid dehydrogenase activity in microsomal fraction of mouse liver homogenate (1988), Biochem. Biophys. Res. Commun., 156, 524-529.
Organisms: Mus musculus
Substrates and products: (15S)-15-hydroxy-5,8,11-cis-13-trans-eicosatetraenoate + NAD(P)+ -> 15-oxo-5,8,11-cis-13-trans-eicosatetraenoate + NAD(P)H; 15(S)-15-hydroxy-5,8,11-cis-13-trans-icosatetranoate + NAD+ <=> 15-oxo-5,8,11-cis-13-trans-icosatetraenoate + NADH + H+
Cofactors: NAD+ (almost the same reaction rates with NAD+ and NADP+); NADP+ (almost the same reaction rates with NAD+ and NADP+)
KM: 0.0083 mM for (15S)-15-hydroxy-5,8,11-cis-13-trans-eicosatetraenoic acid; 0.06 mM for NAD+
Localisation: microsome (tightly bound to membranes)
Source tissue: liver
pH optimum: 9.8
pH range: 7.6-11.2
Storage: 4°C enzyme in microsomal fraction very stable, cytosolic and mitochondrial fractions more than 90% loss of activity within 1 day

Enzyme: EC 1.1.1.232: 15-hydroxyicosatetraenoate dehydrogenase.
Class: Oxidoreductases > Acting on the CH-OH group of donors > With NAD+ or NADP+ as acceptor
Synonyms: (15S)-15-hydroxy-5,8,11-cis-13-trans-eicosatetraenoate:NAD(P)+ 15-oxidoreductase, 15-hydroxyeicosatetraenoate dehydrogenase
BRENDA pathways: arachidonic acid metabolism
KEGG pathways: Arachidonic acid metabolism
MetaCyc pathways: arachidonate metabolites biosynthesis